# Periodic genes peaking at 0 to 9% of the cell cycle

Organism: Saccharomyces cerevisiae S288C
Source: Cyclebase 3.0 (Santos et al. 2015, PMID:25378319)

Peak time is given as a percentage of the cycle, counted from cell division.

Genes (48):
- AMN1 (Amn1p): (rank 271, peak 3%)
- CHS1 (chitin synthase CHS1): (rank 295, peak 2%)
- CIP1 (Cip1p): (rank 349, peak 8%)
- COQ5 (2-hexaprenyl-6-methoxy-1,4-benzoquinone methyltransferase): (rank 481, peak 4%)
- DSE3 (Dse3p): (rank 452, peak 3%)
- DSE4 (endo-1,3(4)-beta-glucanase): (rank 357, peak 5%)
- EGT2 (Egt2p): (rank 277, peak 4%)
- EMI2 (putative glucokinase): (rank 593, peak 8%)
- FAA3 (long-chain fatty acid-CoA ligase FAA3): (rank 291, peak 1%)
- HOR7 (Hor7p): (rank 412, peak 3%)
- HXT2 (hexose transporter HXT2): (rank 143, peak 5%)
- HXT6 (hexose transporter HXT6): (rank 459, peak 8%)
- HXT7 (hexose transporter HXT7): (rank 563, peak 6%)
- MF(ALPHA)1 (Mf(Alpha)1p): (rank 531, peak 1%)
- MLO50 (Mlo50p): (rank 103, peak 9%)
- MSA2 (Msa2p): (rank 91, peak 9%)
- NCW2 (Ncw2p): (rank 174, peak 4%)
- OLE1 (stearoyl-CoA 9-desaturase): (rank 278, peak 5%)
- PHO89 (Pho89p): (rank 519, peak 6%)
- PIG1 (protein phosphatase regulator PIG1): (rank 107, peak 0%)
- PIL1 (lipid-binding protein PIL1): (rank 410, peak 3%)
- PIR1 (beta-1,3-glucan linked protein): (rank 159, peak 1%)
- PIR3 (beta-1,3-glucan linked protein): (rank 427, peak 2%)
- PNC1 (nicotinamidase): (rank 392, peak 2%)
- PRR1 (serine/threonine protein kinase PRR1): (rank 281, peak 1%)
- PST1 (Pst1p): (rank 133, peak 1%)
- PYK2 (pyruvate kinase PYK2): (rank 550, peak 3%)
- RME1 (Rme1p): (rank 225, peak 5%)
- SIC1 (cyclin-dependent protein serine/threonine kinase inhibiting protein SIC1): (rank 258, peak 2%)
- SSO1 (syntaxin): (rank 576, peak 9%)
- TOP1 (DNA topoisomerase 1): (rank 596, peak 5%)
- UTR2 (chitin transglycosylase UTR2): (rank 449, peak 2%)
- YBL113C (uncharacterized protein): (rank 493, peak 9%)
- YEL077C (Y' element ATP-dependent helicase): (rank 489, peak 9%)
- YFL064C (uncharacterized protein): (rank 316, peak 9%)
- YFL066C (Y' element ATP-dependent helicase): (rank 12, peak 8%)
- YHL050C (uncharacterized protein): (rank 328, peak 9%)
- YJL225C (Y' element ATP-dependent helicase): (rank 88, peak 8%)
- YLL067C (Y' element ATP-dependent helicase): (rank 567, peak 7%)
- YLR463C: (rank 270, peak 0%)
- YLR464W (uncharacterized protein): (rank 36, peak 9%)
- YML133C (Y' element ATP-dependent helicase): (rank 3, peak 8%)
- YNL134C (uncharacterized protein): (rank 482, peak 1%)
- YOR342C (uncharacterized protein): (rank 426, peak 7%)
- YPR204W (Y' element ATP-dependent helicase): (rank 294, peak 8%)
- YRF1-2 (Y' element ATP-dependent helicase protein 1 copy 2): (rank 365, peak 9%)
- YRF1-5 (Y' element ATP-dependent helicase protein 1 copy 5): (rank 353, peak 9%)
- YRF1-7 (Y' element ATP-dependent helicase protein 1 copy 7): (rank 383, peak 9%)

Parent terms: is a Cell-cycle periodic genes (top 600 by Cyclebase rank)
